Pathway figure: HPV pseudovirions enter the host epithelial cells (keratinocytes) by interacting with A6B4 integrin receptor  or growth factor receptor  to enhance cell proliferation through the activation of the PI3K/Akt/mTOR and PI3k signalling pathway
Paper: The role of the PI3K/Akt/mTOR signalling pathway in human cancers induced by infection with human papillomaviruses. Lifang Zhang, et al. Mol Cancer. 2015;14:87. PMC4498560, F2
Automatic matches of the figure's words to Mus musculus gene names (unchecked): ras, Mtor, Gsk3b

Caption: HPV pseudovirions enter the host epithelial cells (keratinocytes) by interacting with α6β4 integrin receptor [] or growth factor receptor [] to enhance cell proliferation through the activation of the PI3K/Akt/mTOR and PI3k signalling pathway. Without the oncogenic roles of E6/E7E5, it is impossible for HPV pseudovirions to induce formation of cancerous cells by activating the PI3K/Akt signalling pathway.
